# RLIM
Type: protein
Organism: Homo sapiens
Identifier: Q9NVW2
Protein name: E3 ubiquitin-protein ligase RLIM

Curated causal relations that act on it:
SP1 (Transcription factor Sp1) increases the expression of RLIM by transcriptional regulation.
  Evidence (PMID 23650532): Thus, RLIM is a novel target of p53, and p53 exerts its inhibitory effect on RLIM expression by interfering with Sp1-mediated transcriptional activation on RLIM. Although p53 does not directly bind to the RLIM promoter, it physically interacts with and prevents the binding of Sp1 to the RLIM promoter.

Ub:E2 (complex: E2 conjugating enzyme, Ubiquitin) up-regulates the activity of RLIM by ubiquitination.
  Evidence (PMID 34199813; Homo sapiens): The ubiquitination process is mediated sequentially by three classes of enzymes consisting of a Ub-activating enzyme E1, a Ub-conjugating enzyme E2, and a Ub ligase E3. Ub is first activated by E1 in an adenosine 5′-triphosphate (ATP)-dependent manner t

TP53 (Cellular tumor antigen p53) represses the expression of RLIM by transcriptional regulation (indirect).
  Evidence (PMID 23650532): In the present study, we identified RLIM as a novel target of p53 and demonstrated that p53 repressed both mRNA and protein levels of RLIM.